unknown degradation product of cbl1 for adocbl-HBI synthesis (cpd15910) in ModelSEED biochemistry

formula C14H16N2O6P, charge -1, mass 339.0

BiGG unknown_cbl1deg

Formed in:
- Cbl <=> Cobinamide + unknown degradation product of cbl1 for adocbl-HBI synthesis (rxn10452)
- unknown degradation product of cbl1 for adocbl-HBI synthesis [outside] <=> unknown degradation product of cbl1 for adocbl-HBI synthesis [inside] (rxn10616)